SAMD14 (Homo sapiens): relations recorded in Comparative Toxicogenomics Database
This database curates links between chemicals and genes. Its gene-to-gene pairs are inferred by rule, often only because both genes are linked to the same chemical, so the cited papers may not show a direct effect.

SAMD14 has its expression controlled by INS [PMID 28628672]; NOG [PMID 27188386]; PICART1 [PMID 33656867].
SAMD14 is affected by 2,3,7,8-tetrachlorodibenzodioxine [PMID 21570461, 22574217]; 3-isobutyl-1-methyl-7H-xanthine [PMID 28628672]; CGP 52608 [PMID 28238834]; acrylamide [PMID 28959563, 32763439]; aristolochic acid A [PMID 33212167]; benzo[a]pyrene [PMID 27901495]; bisphenol A [PMID 28628672]; bisphenol F [PMID 28628672]; cisplatin [PMID 27392435]; dexamethasone [PMID 28628672]; diazinon [PMID 22964155]; dorsomorphin [PMID 27188386]; indometacin [PMID 28628672]; phenylmercury acetate [PMID 27188386].
SAMD14 is in a complex with RORA.